chitosan biosynthesis
Organism: Saccharomyces cerevisiae S288C
Type: Gene Ontology causal activity model

Activities:
1. chitin deacetylase activity, enabled by CDA1 [automatically integrated combinatorial: GO_REF:0000123]
   water + chitin => chitosan + acetate [GO_REF:0000123]
   occurs in: cytosol [GO_REF:0000123]
   part of: polysaccharide biosynthetic process [GO_REF:0000123]

2. chitin deacetylase activity, enabled by CDA2 [automatically integrated combinatorial: GO_REF:0000123]
   chitin + water => acetate + chitosan [GO_REF:0000123]
   occurs in: cytosol [GO_REF:0000123]
   part of: polysaccharide biosynthetic process [GO_REF:0000123]

Gene products: CDA1, CDA2